2,4,6-trimethyl-N-((3'-(methylsulfonyl)-4-biphenylyl)methyl)-N-((5-(trifluoromethyl)-2-furanyl)methyl)benzenesulfonamide
Ovis aries, Comparative Toxicogenomics Database, MeSH C549350

Interactions in context:
- 2,4,6-trimethyl-N-((3'-(methylsulfonyl)-4-biphenylyl)methyl)-N-((5-(trifluoromethyl)-2-furanyl)methyl)benzenesulfonamide inhibits the reaction [[triphenyltin chloride results in increased abundance of triphenyltin] which results in increased expression of ABCA1 mRNA] (PMID 35998708)
- 2,4,6-trimethyl-N-((3'-(methylsulfonyl)-4-biphenylyl)methyl)-N-((5-(trifluoromethyl)-2-furanyl)methyl)benzenesulfonamide inhibits the reaction [[triphenyltin chloride results in increased abundance of triphenyltin] which results in increased expression of ABCA1 protein] (PMID 35998708)
- 2,4,6-trimethyl-N-((3'-(methylsulfonyl)-4-biphenylyl)methyl)-N-((5-(trifluoromethyl)-2-furanyl)methyl)benzenesulfonamide inhibits the reaction [[triphenyltin chloride results in increased abundance of triphenyltin] which results in increased expression of STAR mRNA] (PMID 35998708)
